Target family: Immunoglobulin C1-set domain-containing proteins
Class: protein

Members:
- Fc fragment of IgG receptor and transporter: FCGRT (Fc gamma receptor and transporter)